Organism: Shouchella clausii (strain KSM-K16) (Alkalihalobacillus clausii)

Member: tRNA (guanine-N(7)-)-methyltransferase, gene trmB (ABC2778), UniProt Q5WE98, EC 2.1.1.33
  guanosine(46) in tRNA + S-adenosyl-L-methionine = N(7)-methylguanosine(46) in tRNA + S-adenosyl-L-homocysteine [RHEA:42708]
  Function: Catalyzes the formation of N(7)-methylguanine at position 46 (m7G46) in tRNA.
  Evidence for the pathway: by sequence model

Pathway: N(7)-methylguanine-tRNA biosynthesis (trna modification) in Shouchella clausii (strain KSM-K16) (Alkalihalobacillus clausii).
